One subsystem of Ankrah2021 - Genome scale metabolic model of Drosophila gut microbe Acetobacter pomorum (BioModels MODEL2002040003), a genome-scale metabolic model of Acetobacter pomorum: 4 reactions and 6 genes.

1. Acetolactate synthase, EC 2.2.1.6
   H+ + 2 Pyruvate → (S)-2-Acetolactate + CO2  (cytoplasm)
   Genes: ApDm4_1566 and ApDm4_1088 and ApDm4_1089

2. Ketol-acid reductoisomerase (2,3-dihydroxy-3-methylbutanoate), EC 1.1.1.383, 1.1.1.86
   (S)-2-Acetolactate + H+ + Nicotinamide adenine dinucleotide phosphate - reduced ⇌ (R)-2,3-Dihydroxy-3-methylbutanoate + Nicotinamide adenine dinucleotide phosphate  (cytoplasm)
   Genes: ApDm4_1090

3. Dihydroxy-acid dehydratase (2,3-dihydroxy-3-methylbutanoate), EC 4.2.1.9
   (R)-2,3-Dihydroxy-3-methylbutanoate → 3-Methyl-2-oxobutanoate + H2O  (cytoplasm)
   Genes: ApDm4_1353

4. Valine transaminase, EC 2.6.1.42
   3-Methyl-2-oxobutanoate + L-Glutamate ⇌ 2-Oxoglutarate + L-Valine  (cytoplasm)
   Genes: ApDm4_2145

Genes: ApDm4_1566, ApDm4_1088, ApDm4_1089, ApDm4_1090, ApDm4_1353, ApDm4_2145

Subsystem: Valine biosynthesis